Reaction: 3 Hydroxyphenylheptanoyl CoA (MNXM1091827) = Phenyl hepta 2 enoyl CoA (MNXM1093996) + H2O (WATER)
Not balanced or not checked.
Compounds:
- 3 Hydroxyphenylheptanoyl CoA (MNXM1091827; biggM:3hphpcoa)
- Phenyl hepta 2 enoyl CoA (MNXM1093996; biggM:php2coa)
- H2O (WATER; mnx:WATER), H2O, charge 0, SMILES [H]O[H]

The same reaction in each source database:
- BiGG: 3 Hydroxyphenylheptanoyl CoA = H2O H2O + Phenyl hepta 2 enoyl CoA

Names: 3 hydroxyacyl CoA dehydratase 3 hydroxyphenylheptanoyl CoA

Source identifiers: BiGG ECOAH19
MetaNetX MNXR156093
